MNXR162298: Formation of Propionyl-Glycine

Reaction: propanoyl-CoA (MNXM1364266) + glycine (MNXM29) = CoA (MNXM727276) + propionylglycine (MNXM78230)
Mass and charge balanced.
Compounds:
- propanoyl-CoA (MNXM1364266; chebi:57392), C24H36N7O17P3S, charge -4, SMILES CCC(=O)SCCNC(=O)CCNC(=O)[C@H](O)C(C)(C)COP(=O)([O-])OP(=O)([O-])OC[C@H]1O[C@@H](N2C=NC3=C2N=CN=C3N)[C@H](O)[C@@H]1OP(=O)([O-])[O-]
- glycine (MNXM29; chebi:57305), C2H5NO2, charge 0, SMILES [NH3+]CC(=O)[O-]
- CoA (MNXM727276; chebi:57287), C21H32N7O16P3S, charge -4, SMILES CC(C)(COP(=O)([O-])OP(=O)([O-])OC[C@H]1O[C@@H](N2C=NC3=C2N=CN=C3N)[C@H](O)[C@@H]1OP(=O)([O-])[O-])[C@@H](O)C(=O)NCCC(=O)NCCS
- propionylglycine (MNXM78230; chebi:89836), C5H9NO3, charge 0, SMILES CCC(=O)NCC(=O)O

The same reaction in each source database:
- BiGG PPIOGLYc (Formation of Propionyl-Glycine): Coenzyme A + H+ + Propionyl-Glycine = Glycine + Propanoyl-CoA
- VMH PPIOGLYc: Propanoyl-CoA + Glycine => h + Coenzyme A + Propionyl-Glycine
